EC 1.3.8.16: 2-amino-4-deoxychorismate dehydrogenase

Other names: 2-amino-2-deoxyisochorismate dehydrogenase; ADIC dehydrogenase
Class: Oxidoreductases (EC 1.-.-.-) > Acting on the CH-CH group of donors (EC 1.3.-.-) > With a flavin as acceptor (EC 1.3.8.-)
Reaction catalysed:
- (2S)-2-amino-4-deoxychorismate + FMN = 3-(1-carboxyvinyloxy)anthranilate + FMNH2
Rhea reactions: (2S)-2-amino-4-deoxychorismate + FMN = 3-(1-carboxyvinyloxy)anthranilate + FMNH2 (RHEA:25371)
Comments:
- The sequential action of EC 2.6.1.86 and this enzyme leads to the formation of the benzoxazolinate moiety of the enediyne antitumor antibiotic C-1027.
- Formerly EC 1.3.99.24.
Cofactors recorded on its proteins: [4Fe-4S] cluster (1)

Swiss-Prot proteins (1 in 1 organisms):
- Streptomyces globisporus: sgcG (Q8GMH2)
